# RUBIN_LBD37-1-FN/WT-FN_UP

Organism: Arabidopsis thaliana
Source: PlantGSEA

Up-regulated by lbd37-1 FN vs. WT FN (Dataset 2 PubmedID:19933203)

Genes (17):
- STZ (salt tolerance zinc finger)
- AT1G66090 (Disease resistance protein (TIR-NBS class))
- AT4G33720 (CAP (Cysteine-rich secretory proteins, Antigen 5, and Pathogenesis-related 1 protein) superfamily protein)
- HSPRO2 (ortholog of sugar beet HS1 PRO-1 2)
- CAF1a (Polynucleotidyl transferase, ribonuclease H-like superfamily protein)
- WRKY40 (WRKY DNA-binding protein 40)
- AT4G23680 (Polyketide cyclase/dehydrase and lipid transport superfamily protein)
- DIC2 (dicarboxylate carrier 2)
- AT3G10930 (uncharacterized protein)
- AT4G27280 (Calcium-binding EF-hand family protein)
- BAP1 (BON association protein 1)
- AT4G10270 (Wound-responsive family protein)
- TCH4 (Xyloglucan endotransglucosylase/hydrolase family protein)
- LBD41 (LOB domain-containing protein 41)
- AT5G52760 (Copper transport protein family)
- AT3G10040 (sequence-specific DNA binding transcription factor)
- CML38 (calmodulin-like 38)

Collection: Literature
